# rptpoic
Organism: Homo sapiens
Source: HPMR, functional category of intercellular communication
Parent category: receptor

Members (2):
- PTPRN2, PTPRO